Reaction: H(+) (MNXM1) [side 1] + ADP (MNXM40333) [side 1] + Phosphatidylethanolamine (dihexadec-9enoyl, n-C16:1) (MNXM739592) [side 2] + phosphate (MNXM9) [side 1] = ATP (MNXM3) [side 1] + Phosphatidylethanolamine (dihexadec-9enoyl, n-C16:1) (MNXM739592) [side 1] + H2O (WATER) [side 1]
Mass and charge balanced. Transport between compartments.

The same reaction in each source database:
- BiGG: ADP C10H12N5O10P2 [cytosol] + H+ [cytosol] + Phosphate [cytosol] + Phosphatidylethanolamine (dihexadec-9enoyl, n-C16:1) [periplasm] = ATP C10H12N5O13P3 [cytosol] + H2O H2O [cytosol] + Phosphatidylethanolamine (dihexadec-9enoyl, n-C16:1) [cytosol]

Names: Phosphatidylethanolamine transport via ABC system (n-C16:1, periplasm)

Source identifiers: BiGG PE161abcpp
MetaNetX MNXR102445
